putranjivain A
Mus musculus, Comparative Toxicogenomics Database, MeSH C479122

Putranjivain A results in decreased expression of mRNA:
- Hrh1 (PMID 24361550)

Effects on cell and tissue processes:
- putranjivain A results in decreased histamine secretion by mast cell, in Spleen, Mast Cells, Cells, Cultured (PMID 24361550)
- putranjivain A results in decreased histamine secretion involved in inflammatory response, in Serum (PMID 24361550)
- putranjivain A affects negative regulation of mast cell degranulation, in Mast Cells (PMID 24361550)
